Organism: Borreliella burgdorferi (strain ATCC 35210 / DSM 4680 / CIP 102532 / B31) (Borrelia burgdorferi)

Sub-pathway: CoA from (R)-pantothenate
Step 1 of 5: Type III pantothenate kinase, gene coaX (BB_0527), UniProt O51477, EC 2.7.1.33
  (R)-pantothenate + ATP = (R)-4'-phosphopantothenate + ADP + H(+) [RHEA:16373]
  Cofactors: NH4(+), K(+)
  Location: Cytoplasm
  Function: Catalyzes the phosphorylation of pantothenate (Pan), the first step in CoA biosynthesis.
  Evidence for the pathway: by sequence model
Step 2 of 5: Coenzyme A biosynthesis bifunctional protein CoaBC, gene coaBC (BB_0812), UniProt O51752, EC 4.1.1.36, 6.3.2.5
  N-[(R)-4-phosphopantothenoyl]-L-cysteine + H(+) = (R)-4'-phosphopantetheine + CO2 [RHEA:16793]
  (R)-4'-phosphopantothenate + L-cysteine + CTP = N-[(R)-4-phosphopantothenoyl]-L-cysteine + CMP + diphosphate + H(+) [RHEA:19397]
  Cofactors: Mg(2+), FMN
  Function: Catalyzes two sequential steps in the biosynthesis of coenzyme A. In the first step cysteine is conjugated to 4'-phosphopantothenate to form 4-phosphopantothenoylcysteine. In the second step the latter compound is decarboxylated to form 4'-phosphopantotheine.
  Evidence for the pathway: by sequence model
Step 3 of 5: Coenzyme A biosynthesis bifunctional protein CoaBC, gene coaBC (BB_0812), UniProt O51752, EC 4.1.1.36, 6.3.2.5
  N-[(R)-4-phosphopantothenoyl]-L-cysteine + H(+) = (R)-4'-phosphopantetheine + CO2 [RHEA:16793]
  (R)-4'-phosphopantothenate + L-cysteine + CTP = N-[(R)-4-phosphopantothenoyl]-L-cysteine + CMP + diphosphate + H(+) [RHEA:19397]
  Cofactors: Mg(2+), FMN
  Evidence for the pathway: by sequence model
Step 4 of 5: Phosphopantetheine adenylyltransferase, gene coaD (BB_0702), UniProt O51645, EC 2.7.7.3
  (R)-4'-phosphopantetheine + ATP + H(+) = 3'-dephospho-CoA + diphosphate [RHEA:19801]
  Cofactors: Mg(2+)
  Location: Cytoplasm
  Function: Reversibly transfers an adenylyl group from ATP to 4'-phosphopantetheine, yielding dephospho-CoA (dPCoA) and pyrophosphate.
  Evidence for the pathway: by sequence model
Step 5 of 5: Dephospho-CoA kinase, gene coaE (BB_0547), UniProt O51497, EC 2.7.1.24
  3'-dephospho-CoA + ATP = ADP + CoA + H(+) [RHEA:18245]
  Location: Cytoplasm
  Function: Catalyzes the phosphorylation of the 3'-hydroxyl group of dephosphocoenzyme A to form coenzyme A.
  Evidence for the pathway: by sequence model

Pathway: coenzyme A biosynthesis (cofactor biosynthesis) in Borreliella burgdorferi (strain ATCC 35210 / DSM 4680 / CIP 102532 / B31) (Borrelia burgdorferi).
